Compartmentalization of the Beta-oxidation pathway and the glyoxylate cycle
Lipid Droplets and Peroxisomes: Key Players in Cellular Lipid Homeostasis or A Matter of Fat—Store ’em Up or Burn ’em Down. Sepp D. Kohlwein, et al. Genetics. 2013 Jan;193(1):1-50. PMC3527239, F5

Compartmentalization of the β-oxidation pathway and the glyoxylate cycle. The enzymes of the β-oxidation (see ) as well as key enzymes of the glyoxylate cycle are localized to peroxisomes in S. cerevisiae. In addition to the β-oxidation enzymes, three peroxisomal membrane-associated proteins are required for fatty acid oxidation in peroxisomes, namely the ABC transporter Pxa1/Pxa2 for the import of long-chain acyl-CoA, Faa2 for the activation of medium chain FAs, and the transporter Ant1 for import of ATP. The glyoxylate cycle converts two acetyl-CoA molecules into succinate and contributes to the export of acetyl-CoA that is produced in the β-oxidation cycle. Glyoxylate and the first acetyl-CoA molecule are condensed by malate synthase (Mls) to malate; malate dehydrogenase (Mdh) converts malate to oxaloacetate (OAA); and isocitrate synthase (Cit) condenses OAA and a second acetyl-CoA molecule to form citrate. Aconitase (Aco) catalyzes the isomerization of citrate into isocitrate, which is cleaved by isocitrate lyase (Icl) into succinate and glyoxylate. Glyoxylate can be used for the next round of the glyoxylate cycle, whereas succinate is used to replenish the citric acid cycle or to function as a precursor for amino acid or carbohydrate biosynthesis. In S. cerevisiae, citrate synthase, Cit2, and malate synthase Mls1 are peroxisomal enzymes, whereas Icl1 is cytosolic. This is in contrast to plants, filamentous fungi, and other yeast species, in which Icl is peroxisomal as well. Acetyl-CoA can also be exported via the carnitine shuttle, which involves peroxisomal Cat2. The malate shuttle is responsible for NADH export. The predicted small molecule transporters involved in both shuttles or in the glyoxylate cycle have not been identified yet.

Candidate Homo sapiens genes, from OCR of the figure and alias matching: MDH2, POT1, ACO1
